Prolyl 4-hydroxylase (alpha(III)-type)
Homo sapiens, CORUM

Prolyl 4-hydroxylase (EC 1.14.11.2) catalyzes the formation of 4-hydroxyproline in collagens and related proteins.

Functions: protein binding; endoplasmic reticulum; protein methylation; protein hydroxylation
Cell line: HEK293 cells
Purification: cosedimentation
Reference: PMID 14500733

Subunits (2):
- P4HA3 (prolyl 4-hydroxylase subunit alpha 3): Prolyl 4-hydroxylase subunit alpha-3; 2 copies
- P4HB (prolyl 4-hydroxylase subunit beta): Protein disulfide-isomerase; 2 copies
